dechlorane plus
Homo sapiens, Comparative Toxicogenomics Database, MeSH C526360

Interactions in context:
- [Industrial Waste results in increased abundance of dechlorane plus] which results in increased expression of DIO1 mRNA (PMID 31454572)
- [Industrial Waste results in increased abundance of dechlorane plus] which results in decreased expression of SERPINA7 protein (PMID 31454572)
- [Industrial Waste results in increased abundance of dechlorane plus] which results in decreased expression of THRA mRNA (PMID 31454572)
